Mir98 (MGI:MGI:3619441)
Organism: Mus musculus
Type: Gene Ontology causal activity model

Annotated activities:
- Mir98 acts causally upstream of or within cellular response to lipopolysaccharide [direct assay: PMID 21609717]
- Mir98 acts causally upstream of or within negative regulation of interleukin-10 production [direct assay: PMID 21609717]
- Mir98 acts causally upstream of or within long-term synaptic potentiation [expression pattern: PMID 25858512]
- Mir98 acts causally upstream of or within positive regulation of gene expression [direct assay: PMID 21609717]